Reaction: reduced 2[4Fe-4S]-[ferredoxin] + progesterone + O2 = oxidized 2[4Fe-4S]-[ferredoxin] + 15beta-hydroxyprogesterone + H2O
Not balanced or not checked.
Compounds:
- reduced 2[4Fe-4S]-[ferredoxin] (MNXM1089883; rheaG:10002)
- progesterone (MNXM730474; chebi:17026), C21H30O2, charge 0, SMILES CC(=O)[C@H]1CC[C@H]2[C@@H]3CCC4=CC(=O)CC[C@]4(C)[C@H]3CC[C@]12C
- O2 (MNXM735438; chebi:15379), O2, charge 0, SMILES O=O
- oxidized 2[4Fe-4S]-[ferredoxin] (MNXM1089884; rheaG:10004)
- 15beta-hydroxyprogesterone (MNXM1372066; chebi:59418), C21H30O3, charge 0, SMILES CC(=O)[C@H]1C[C@@H](O)[C@H]2[C@@H]3CCC4=CC(=O)CC[C@]4(C)[C@H]3CC[C@@]21C
- H2O (WATER; mnx:WATER), H2O, charge 0, SMILES [H]O[H]

The same reaction in each source database:
- Rhea: reduced 2[4Fe-4S]-[ferredoxin] + progesterone + O2 + 2 H(+) = 15beta-hydroxyprogesterone + oxidized 2[4Fe-4S]-[ferredoxin] + H2O

Names: steroid 15beta-monooxygenase
EC numbers: 1.14.15.8 (steroid 15beta-monooxygenase)
Source identifiers: Rhea 27337
MetaNetX MNXR166498
